MNXR200044: reaction in the MetaNetX namespace

Reaction: leukotriene D4 (MNXM162546) + H(+) (MNXM1) = 11-trans-LTD4 (MNXM33158)
Mass and charge balanced.
Compounds:
- leukotriene D4 (MNXM162546; chebi:63166), C25H39N2O6S, charge -1, SMILES CCCCC/C=C\C/C=C\C=C\C=C\[C@@H](SC[C@H]([NH3+])C(=O)NCC(=O)[O-])[C@@H](O)CCCC(=O)[O-]
- H(+) (MNXM1; mnx:PROTON), H, charge 1, SMILES [H+]
- 11-trans-LTD4 (MNXM33158; chebi:140493), C25H40N2O6S, charge 0, SMILES CCCCC/C=C\C/C=C/C=C/C=C/[C@@H](SC[C@H](N)C(=O)NCC(=O)O)[C@@H](O)CCCC(=O)O

The same reaction in each source database:
- MetaCyc RXN-23436: leukotriene D4 => 11-trans-leukotriene D4
